MNXR106390: ATP:NADH 2'-phosphotransferase

Reaction: NADH + ATP = H(+) + ADP + NADPH
Mass and charge balanced.
Compounds:
- NADH (MNXM10; chebi:57945), C21H27N7O14P2, charge -2, SMILES NC(=O)C1=CN([C@@H]2O[C@H](COP(=O)([O-])OP(=O)([O-])OC[C@H]3O[C@@H](N4C=NC5=C4N=CN=C5N)[C@H](O)[C@@H]3O)[C@@H](O)[C@H]2O)C=CC1
- ATP (MNXM3; chebi:30616), C10H12N5O13P3, charge -4, SMILES NC1=NC=NC2=C1N=CN2[C@@H]1O[C@H](COP(=O)([O-])OP(=O)([O-])OP(=O)([O-])[O-])[C@@H](O)[C@H]1O
- H(+) (MNXM1; mnx:PROTON), H, charge 1, SMILES [H+]
- ADP (MNXM40333; chebi:456216), C10H12N5O10P2, charge -3, SMILES NC1=NC=NC2=C1N=CN2[C@@H]1O[C@H](COP(=O)([O-])OP(=O)([O-])[O-])[C@@H](O)[C@H]1O
- NADPH (MNXM738702; chebi:57783), C21H26N7O17P3, charge -4, SMILES NC(=O)C1=CN([C@@H]2O[C@H](COP(=O)([O-])OP(=O)([O-])OC[C@H]3O[C@@H](N4C=NC5=C4N=CN=C5N)[C@H](OP(=O)([O-])[O-])[C@@H]3O)[C@@H](O)[C@H]2O)C=CC1
EC numbers: 2.7.1.86 (NADH kinase); 2.7.1.M29

The same reaction in each source database:
- KEGG R00105 (ATP:NADH 2'-phosphotransferase): ATP + NADH <=> ADP + NADPH
- MetaCyc NADH-KINASE-RXN: NADH + ATP => H+ + NADPH + ADP
- Rhea 12260: NADH + ATP = ADP + NADPH + H(+)
- SABIO-RK 685: ATP + NADH = ADP + NADPH
- ModelSEED rxn00078 (ATP:NADH 2'-phosphotransferase; DPNH kinase; NADH kinase; NADH2 kinase; R00105; reduced diphosphopyridine nucleotide kinase; reduced nicotinamide adenine dinucleotide kinase (phosphorylating)): ATP + NADH = NADPH + ADP + H+
- ModelSEED rxn33597 (NADH kinase; ATP:NADH 2'-phosphotransferase; DPNH kinase; NADH2 kinase; reduced diphosphopyridine nucleotide kinase; reduced nicotinamide adenine dinucleotide kinase (phosphorylating); rxn472_m): ATP + NADH = NADPH + ADP + H+
